Cdx2: innate immunity interactions
Curated in InnateDB. Organism: Mus musculus.

Cdx2 interacts with Cdx1 (physical association; Cdx2 dna, Cdx1 dna). chromatin immunoprecipitation assay, embryo, PMID 25251699
Cdx2 physically associates with Cdx2 (physical association; Cdx2 dna, Cdx2 dna). chromatin immunoprecipitation assay, embryo, PMID 25251699
Rarg interacts with Cdx2 (physical association; Cdx2 dna). chromatin immunoprecipitation assay, embryo, PMID 25251699